A biosynthetic gene cluster
Organism: Streptomyces sp. NRRL S-1521 (NCBI taxon 1609100)
Biosynthetic class: ribosomal, RiPP (RiPP type other; Membrane-targeting 4- hydroxy-2,4-dimethylpentanoyl (HMP)-modified N-terminus. The HMP is formed via condensation of isobutyryl-CoA and methylmalonyl-CoA catalyzed by a 3-ketoacyl-ACP synthase III enzyme, followed by successive tailoring reactions in the fatty acid biosynthetic pathway.; peptidases KUL57621.1, KUL57618.1; precursor peptide LpvA, core MSATEIVVEDVLAELLDGDDVAALTELETDPSLMPTAVGSIIYTFMIHC; other crosslink between residues 44 and 49 (AviMeCys (S-[(Z)-2-aminovinyl]-(3S)-3-methyl-D-cysteine)))
Locus: LLZK01000133.1, positions 60174-85555. Evidence linking the locus to the compound: In vitro expression [doi:10.1101/2023.10.25.564083]; Heterologous expression [doi:10.1101/2023.10.25.564083]; Enzymatic assays [doi:10.1101/2023.10.25.564083]; Homology-based prediction [doi:10.1101/2023.10.25.564083]
Annotation: completeness complete, quality high, entry retired (validation failed).

Annotated genes
KUL57621.1: protease
KUL57618.1: protease
LpvA: precursor

References: doi:10.1101/2023.10.25.564083

This cluster makes lipoavitide (MIBiG BGC0002921).

Compounds
lipoavitide: class Fatty acid, Glycopeptide, Lipopeptide, Macrocyclic, Monosaccharide; moieties D-Ala, 2-O-methyl-β-6-deoxygulose, 4-hydroxy-2,4-dimethylpentanoyl, S-[(Z)-2-aminovinyl]-(3S)-3-methyl-D-cysteine, β-hydroxy-N,N-dimethyl-L-histidine; SMILES CC(CC(C)C(N[C@@H](C(C)C)C(NCC(N[C@@H](C)C(N[C@@](C(N[C@@](C(N[C@H](C(N[C@@]1([H])C(S/C=C/NC(C(NC([C@](NC([C@@H](NC([C@@H](NC1=O)CC2=CC=CC=C2)=O)CCSC)=O)([H])[C@@H](C)CC)=O)C(O)C3=C[N+](C)=CN3C)=O)C)=O)CC4=CC=C(C=C4)O[C@@H]5[C@@H]([C@H]([C@@H]([C@@H](O5)C)O)O)OC)=O)([H])[C@@H](C)CC)=O)([H])[C@@H](C)CC)=O)=O)=O)=O)(C)O; bioactivity: hemolytic at 2.0 micromolar; structure evidence: NMR [doi:10.1101/2023.10.25.564083]; Mass spectrometry [doi:10.1101/2023.10.25.564083]; MS/MS [doi:10.1101/2023.10.25.564083]; Chemical derivatisation [doi:10.1101/2023.10.25.564083]